pyridine N-oxide
Rattus norvegicus, Comparative Toxicogenomics Database, MeSH C013229

Pyridine N-oxide results in increased expression of protein:
- Cyp2e1 (PMID 1379807)
